Organism: Streptomyces coelicolor (strain ATCC BAA-471 / A3(2) / M145)

Sub-pathway: 1-deoxy-D-xylulose 5-phosphate from D-glyceraldehyde 3-phosphate and pyruvate
Step 1 of 1: 1-deoxy-D-xylulose-5-phosphate synthase 1, gene dxs1 (SCO6768), UniProt Q9X7W3, EC 2.2.1.7
  D-glyceraldehyde 3-phosphate + pyruvate + H(+) = 1-deoxy-D-xylulose 5-phosphate + CO2 [RHEA:12605]
  Cofactors: Mg(2+), thiamine diphosphate
  Function: Catalyzes the acyloin condensation reaction between C atoms 2 and 3 of pyruvate and glyceraldehyde 3-phosphate to yield 1-deoxy-D-xylulose-5-phosphate (DXP).
  Evidence for the pathway: by sequence model
Step 1 of 1: 1-deoxy-D-xylulose-5-phosphate synthase 2, gene dxs2 (SCO6013), UniProt Q8CJP7, EC 2.2.1.7
  D-glyceraldehyde 3-phosphate + pyruvate + H(+) = 1-deoxy-D-xylulose 5-phosphate + CO2 [RHEA:12605]
  Cofactors: Mg(2+), thiamine diphosphate
  Function: Catalyzes the acyloin condensation reaction between C atoms 2 and 3 of pyruvate and glyceraldehyde 3-phosphate to yield 1-deoxy-D-xylulose-5-phosphate (DXP).
  Evidence for the pathway: by sequence model

Pathway: 1-deoxy-D-xylulose 5-phosphate biosynthesis (metabolic intermediate biosynthesis) in Streptomyces coelicolor (strain ATCC BAA-471 / A3(2) / M145).
